ZMYM4 (Homo sapiens): relations recorded in Comparative Toxicogenomics Database
Pathway Commons computed the links between genes from records about chemicals. Many just mean that two genes share a chemical or a treatment in the cited papers.

ZMYM4 has its expression controlled by FGF2 [PMID 37664457].
ZMYM4 has its state changed by AQP7 [PMID 11972053, 32406909]; AQP9 [PMID 11972053, 19341753, 32406909]; AS3MT [PMID 28537708, 32406909]; CTSL [PMID 23968587, 32406909]; GSTO1 [PMID 16930657, 32406909]; PNP [PMID 12928150, 19248796, 32406909]; SLCO1B1 [PMID 16479312, 32406909].
ZMYM4 is affected by (-)-epigallocatechin 3-gallate [PMID 22079256]; Aflatoxin B2 alpha [PMID 30157460]; CGP 52608 [PMID 28238834]; FR900359 [PMID 37730182]; Selenium [PMID 19244175]; aflatoxin M1 [PMID 30928695]; aristolochic acid A [PMID 33212167]; arsenite(3-) [PMID 32406909]; atrazine [PMID 22378314]; benzo[a]pyrene diol epoxide I [PMID 19150397]; benzo[e]pyrene [PMID 30157460]; caffeine [PMID 35688186]; cisplatin [PMID 27392435]; formaldehyde [PMID 23649840]; geraniol [PMID 27683099]; methapyrilene [PMID 30157460]; paracetamol [PMID 21420995, 33387578]; potassium chromate [PMID 22079256]; ribonucleotide; valproic acid [PMID 23179753, 25979313, 27188386, 28001369].
ZMYM4 is in a complex with G3BP1; RORA.